zinc D-Ala-D-Ala carboxypeptidase
KEGG ortholog K08640
EC: 3.4.17.14

Functional classification
- KEGG Orthology (KO) > Brite Hierarchies > Protein families: metabolism > Peptidases and inhibitors
- KEGG Orthology (KO) > Brite Hierarchies > Protein families: metabolism > Peptidoglycan biosynthesis and degradation proteins
- Enzymes > 3. Hydrolases > 3.4  Acting on peptide bonds (peptidases) > 3.4.17  Metallocarboxypeptidases > 3.4.17.14  zinc D-Ala-D-Ala carboxypeptidase
- Peptidases and inhibitors > Metallo peptidases > Family M15: zinc D-Ala-D-Ala carboxypeptidase family
- Peptidoglycan biosynthesis and degradation proteins > Peptidoglycan biosynthesis and degradation > Carboxypeptidase

Cross-references
- GO: 0009046

References
- Dideberg O et al. Structure of a Zn2+-containing D-alanyl-D-alanine-cleaving carboxypeptidase at 2.5 A resolution. Nature 299:469-70 (1982) PMID:7121588
